# ribonuclease IX
EC 3.1.26.10
Class: Hydrolases > Acting on ester bonds > Endoribonucleases producing 5'-phosphomonoesters
Also called: poly(U)- and poly(C)-specific endoribonuclease

[Reaction]
- Endonucleolytic cleavage of poly(U) or poly(C) to fragments terminated by 3'-hydroxy and 5'-phosphate groups

[Comment]
- Acts on poly(U) and poly(C), with a higher affinity for poly(C), but does not act on poly(A) or poly(G).

[History]
- EC 3.1.26.10 created 1992

[References]
- Sideris DC and Fragoulis EG. Purification and characterization of a ribonuclease specific for poly(U) and poly(C) from the larvae of Ceratitis capitata. Eur J Biochem 164:309-15 (1987) PMID:3569265
